One subsystem of STM_v1_0, a genome-scale metabolic model of Salmonella enterica subsp. enterica serovar Typhimurium str. LT2: 9 reactions and 8 genes.

1. FAD reductase, EC 1.5.1.37, 1.5.1.36, 1.5.1.45
   Flavin adenine dinucleotide oxidized + H+ + Nicotinamide adenine dinucleotide - reduced => Flavin adenine dinucleotide reduced + Nicotinamide adenine dinucleotide  (cytosol)
   Genes: hpaC

2. 4 hydroxyphenylacetate 3 monooxygenase nadh, EC 1.14.14.9
   4 Hydroxyphenylacetic acid C8H8O3 + H+ + Nicotinamide adenine dinucleotide - reduced + O2 => 3-4-Dihydroxyphenylacetate + H2O + Nicotinamide adenine dinucleotide  (cytosol)
   Genes: hpaC or hpaB

3. 3 4 dihydroxyphenylacetate 2 3 dioxygenase, EC 1.13.11.15
   3-4-Dihydroxyphenylacetate + O2 => 2-Hydroxy-5-carboxymethylmuconate-Semialdehyde + H+  (cytosol)
   Genes: hpaD

4. 4 carboxy 2 hydroxymuconate 6 semialdehyde dehydrogenase, EC 1.1.1.312, 1.2.1.60
   2-Hydroxy-5-carboxymethylmuconate-Semialdehyde + H2O + Nicotinamide adenine dinucleotide => 5-Carboxymethyl-2-hydroxymuconate + 2 H+ + Nicotinamide adenine dinucleotide - reduced  (cytosol)
   Genes: hpaE

5. 5 carboxymethyl 2 hydroxymuconate delta isomerase, EC 5.3.3.10
   5-Carboxymethyl-2-hydroxymuconate => 5-Carboxy-2-oxohept-3-enedioate  (cytosol)
   Genes: hpaF

6. 5 carboxy 2 oxohept 3 enedioate decarboxylation
   5-Carboxy-2-oxohept-3-enedioate + H+ => 2-Hydroxyhepta-2-4-dienedioate + CO2  (cytosol)
   Genes: hpaG

7. 2hh24dd hydratase
   2-Hydroxyhepta-2-4-dienedioate + H2O => 4-Hydroxy-2-ketopimelate  (cytosol)
   Genes: hpaH

8. 4h2kpi Lyase, EC 4.1.2.52
   4-Hydroxy-2-ketopimelate => Pyruvate + Succinic semialdehyde  (cytosol)
   Genes: hpaI

9. 4 hydroxyphenylacetate 3 monooxygenase FADH2, EC 1.14.14.9
   4 Hydroxyphenylacetic acid C8H8O3 + Flavin adenine dinucleotide reduced + O2 => 3-4-Dihydroxyphenylacetate + Flavin adenine dinucleotide oxidized + H2O  (cytosol)
   Genes: hpaB

Subsystem: 4 hydroxyphenylacetate catabolism